MNXR117313: 3,3',5'-triiodothyronamine 5'-deiodinase

Reaction: iodide + 3,3'-diiodothyronamine + Acceptor = a reduced two electron carrier + 3,3',5'-triiodothyronamine
Not balanced or not checked.

The same reaction in each source database:
- MetaCyc RXN-12046: 3,3',5'-triiodothyronamine + a reduced two electron carrier => 3,3'-diiodothyronamine + an oxidized electron carrier + iodide + H+
- ModelSEED rxn22349 (3,3',5'-triiodothyronamine 5'-deiodinase; RXN-12046.c): 3,3',5'-triiodothyronamine + Donor-H2 = H+ + I- + Acceptor + 3,3'-T2AM
- ModelSEED rxn22350 (3,3',5'-triiodothyronamine 5'-deiodinase; RXN-12046.r): 3,3',5'-triiodothyronamine + Donor-H2 = H+ + I- + Acceptor + 3,3'-T2AM
